Curated chemical-gene interactions, Comparative Toxicogenomics Database
Organism: Oryctolagus cuniculus

The compound results in decreased activity of protein:
- DHRS11 (PMID 30926317)

Compound: Fenoprofen (MeSH D005279)
